Curated chemical-gene interactions, Comparative Toxicogenomics Database
Organism: Homo sapiens

Interactions in context:
- the compound inhibits the reaction [1-Methyl-4-phenylpyridinium results in increased expression of BAX protein] (PMID 22278385)
- the compound inhibits the reaction [HDAC9 protein promotes the reaction [malondialdehyde-low density lipoprotein, human results in increased expression of BAX protein]] (PMID 36322813)
- the compound inhibits the reaction [[Iron-Dextran Complex results in increased abundance of Iron] which results in increased expression of BAX protein] (PMID 33285147)
- the compound inhibits the reaction [malondialdehyde-low density lipoprotein, human results in increased expression of BAX protein] (PMID 36322813)
- the compound inhibits the reaction [HDAC9 protein promotes the reaction [malondialdehyde-low density lipoprotein, human results in decreased expression of BCL2 protein]] (PMID 36322813)
- the compound inhibits the reaction [[Iron-Dextran Complex results in increased abundance of Iron] which results in decreased expression of BCL2 protein] (PMID 33285147)
- the compound inhibits the reaction [malondialdehyde-low density lipoprotein, human results in decreased expression of BCL2 protein] (PMID 36322813)
- the compound inhibits the reaction [1-Methyl-4-phenylpyridinium results in decreased expression of BCS1L protein] (PMID 22278385)
- the compound inhibits the reaction [[Iron-Dextran Complex results in increased abundance of Iron] which results in increased expression of CACNA1C protein] (PMID 33285147)
- the compound inhibits the reaction [1-Methyl-4-phenylpyridinium results in increased cleavage of CASP3 protein] (PMID 22278385)
- the compound inhibits the reaction [[Iron-Dextran Complex results in increased abundance of Iron] which results in increased expression of and results in increased cleavage of CASP3 protein] (PMID 33285147)
- the compound inhibits the reaction [malondialdehyde-low density lipoprotein, human results in increased expression of CASP3 protein modified form] (PMID 36322813)
- the compound inhibits the reaction [[Iron-Dextran Complex results in increased abundance of Iron] which results in increased phosphorylation of CHUK protein] (PMID 33285147)
- the compound inhibits the reaction [[Iron-Dextran Complex results in increased abundance of Iron] which results in increased expression of FTH1 protein] (PMID 33285147)
- the compound inhibits the reaction [malondialdehyde-low density lipoprotein, human results in decreased expression of GJA4 protein] (PMID 36322813)
- the compound inhibits the reaction [HDAC9 protein promotes the reaction [malondialdehyde-low density lipoprotein, human results in increased expression of IL6 protein]] (PMID 36322813)
- the compound inhibits the reaction [HDAC9 protein promotes the reaction [malondialdehyde-low density lipoprotein, human results in increased expression of TNF protein]] (PMID 36322813)
- the compound inhibits the reaction [HDAC9 protein promotes the reaction [malondialdehyde-low density lipoprotein, human results in increased phosphorylation of NFKBIA protein]] (PMID 36322813)
- the compound inhibits the reaction [HDAC9 protein promotes the reaction [malondialdehyde-low density lipoprotein, human results in increased phosphorylation of RELA protein]] (PMID 36322813)
- the compound inhibits the reaction [malondialdehyde-low density lipoprotein, human results in increased expression of HDAC9 protein] (PMID 36322813)
- the compound inhibits the reaction [malondialdehyde-low density lipoprotein, human results in increased expression of IL6 protein] (PMID 36322813)
- the compound inhibits the reaction [[Iron-Dextran Complex results in increased abundance of Iron] which results in increased phosphorylation of MAPK1 protein] (PMID 33285147)
- the compound inhibits the reaction [[Iron-Dextran Complex results in increased abundance of Iron] which results in increased phosphorylation of MAPK3 protein] (PMID 33285147)
- the compound inhibits the reaction [[Iron-Dextran Complex results in increased abundance of Iron] which results in increased phosphorylation of NFKBIA protein] (PMID 33285147)
- the compound inhibits the reaction [malondialdehyde-low density lipoprotein, human results in increased phosphorylation of NFKBIA protein] (PMID 36322813)
- the compound inhibits the reaction [[Iron-Dextran Complex results in increased abundance of Iron] which affects the localization of RELA protein] (PMID 33285147)
- the compound inhibits the reaction [malondialdehyde-low density lipoprotein, human results in increased phosphorylation of RELA protein] (PMID 36322813)
- the compound inhibits the reaction [[Iron-Dextran Complex results in increased abundance of Iron] which results in increased expression of SLC11A2 protein] (PMID 33285147)
- the compound inhibits the reaction [[Iron-Dextran Complex results in increased abundance of Iron] which results in increased expression of TFRC protein] (PMID 33285147)
- the compound inhibits the reaction [malondialdehyde-low density lipoprotein, human results in increased expression of TNF protein] (PMID 36322813)

Effects on cell and tissue processes:
- the compound inhibits the reaction [1-Methyl-4-phenylpyridinium results in increased apoptotic process], in Neurons, Cell Line, Tumor (PMID 22278385)
- the compound inhibits the reaction [[Iron-Dextran Complex results in increased abundance of Iron] which results in increased apoptotic process], in Retinal Pigment Epithelium, Cell Line (PMID 33285147)
- the compound inhibits the reaction [1-Methyl-4-phenylpyridinium results in decreased cell population proliferation], in Neurons, Cell Line, Tumor (PMID 22278385)
- [the compound co-treated with atractylenolide I co-treated with Rifampin co-treated with coumarin] results in decreased cellular metabolic process, in Hep G2 Cells (PMID 35354423)
- [the compound co-treated with atractylenolide I co-treated with Rifampin] results in decreased cellular metabolic process, in Hep G2 Cells (PMID 35354423)
- [the compound co-treated with coumarin co-treated with Rifampin] results in decreased cellular metabolic process, in Hep G2 Cells (PMID 35354423)
- [the compound co-treated with coumarin] results in decreased cellular metabolic process, in Hep G2 Cells (PMID 35354423)
- the compound inhibits the reaction [[Iron-Dextran Complex results in increased abundance of Iron] which results in decreased cellular metabolic process], in Retinal Pigment Epithelium, Cell Line (PMID 33285147)
- the compound results in decreased cellular metabolic process, in Hep G2 Cells (PMID 35354423)
- the compound inhibits the reaction [HDAC9 protein promotes the reaction [malondialdehyde-low density lipoprotein, human results in decreased endothelial tube formation]], in Human Umbilical Vein Endothelial Cells (PMID 36322813)
- the compound inhibits the reaction [malondialdehyde-low density lipoprotein, human results in decreased endothelial tube formation], in Human Umbilical Vein Endothelial Cells (PMID 36322813)
- the compound inhibits the reaction [[Iron-Dextran Complex results in increased abundance of Iron] which results in increased iron import into cell], in Retinal Pigment Epithelium, Cell Line (PMID 33285147)
- the compound inhibits the reaction [HDAC9 protein promotes the reaction [malondialdehyde-low density lipoprotein, human results in increased lipid oxidation]], in Human Umbilical Vein Endothelial Cells (PMID 36322813)
- the compound inhibits the reaction [HDAC9 protein promotes the reaction [[malondialdehyde-low density lipoprotein, human results in increased lipid oxidation] which results in increased abundance of Malondialdehyde]], in Human Umbilical Vein Endothelial Cells (PMID 36322813)
- the compound inhibits the reaction [malondialdehyde-low density lipoprotein, human results in increased lipid oxidation], in Human Umbilical Vein Endothelial Cells (PMID 36322813)
- the compound inhibits the reaction [[malondialdehyde-low density lipoprotein, human results in increased lipid oxidation] which results in increased abundance of Malondialdehyde], in Human Umbilical Vein Endothelial Cells (PMID 36322813)
- the compound inhibits the reaction [HDAC9 protein promotes the reaction [malondialdehyde-low density lipoprotein, human results in increased negative regulation of cell population proliferation]], in Human Umbilical Vein Endothelial Cells (PMID 36322813)
- the compound inhibits the reaction [malondialdehyde-low density lipoprotein, human results in increased negative regulation of cell population proliferation], in Human Umbilical Vein Endothelial Cells (PMID 36322813)
- the compound inhibits the reaction [HDAC9 protein promotes the reaction [malondialdehyde-low density lipoprotein, human results in increased negative regulation of superoxide dismutase activity]], in Human Umbilical Vein Endothelial Cells (PMID 36322813)
- the compound inhibits the reaction [malondialdehyde-low density lipoprotein, human results in increased negative regulation of superoxide dismutase activity], in Human Umbilical Vein Endothelial Cells (PMID 36322813)
- the compound inhibits the reaction [HDAC9 protein promotes the reaction [malondialdehyde-low density lipoprotein, human results in increased positive regulation of apoptotic process]], in Human Umbilical Vein Endothelial Cells (PMID 36322813)
- the compound inhibits the reaction [malondialdehyde-low density lipoprotein, human results in increased positive regulation of apoptotic process], in Human Umbilical Vein Endothelial Cells (PMID 36322813)
- the compound inhibits the reaction [HDAC9 protein promotes the reaction [malondialdehyde-low density lipoprotein, human results in increased positive regulation of inflammatory response]], in Human Umbilical Vein Endothelial Cells (PMID 36322813)
- the compound inhibits the reaction [malondialdehyde-low density lipoprotein, human results in increased positive regulation of inflammatory response], in Human Umbilical Vein Endothelial Cells (PMID 36322813)
- the compound inhibits the reaction [[[Iron-Dextran Complex results in increased abundance of Iron] which affects protein import into nucleus] which results in increased import of RELA protein], in Retinal Pigment Epithelium, Cell Line (PMID 33285147)
- the compound inhibits the reaction [1-Methyl-4-phenylpyridinium results in increased reactive oxygen species biosynthetic process], in Neurons, Cell Line, Tumor (PMID 22278385)

Compound: astragaloside A (MeSH C052064)
